MNXR155452: CYSTSERex

Reaction: L-cysteate (MNXM713) [side 1] + L-serine (MNXM737787) [side 2] = L-cysteate (MNXM713) [side 2] + L-serine (MNXM737787) [side 1]
Mass and charge balanced. Transport between compartments.

The same reaction in each source database:
- BiGG CYSTSERex_1 (CYSTSERex): L-Serine [extracellular] + L-Cysteate [cytosol] = L-Serine [cytosol] + L-Cysteate [extracellular]
